A biochemical reaction

## Equation
Stearoyl-CoA + Malonyl-CoA + 2 NADPH + 2 H+ <=> Eicosanoyl-CoA + CO2 + 2 NADP+ + CoA + H2O

## Compounds
H2O (C00001, H2O)
NADPH (C00005, C21H30N7O17P3)
NADP+ (C00006, C21H29N7O17P3)
CoA (C00010, C21H36N7O16P3S)
CO2 (C00011, CO2)
H+ (C00080, H)
Malonyl-CoA (C00083, C24H38N7O19P3S)
Stearoyl-CoA (C00412, C39H70N7O17P3S)
Eicosanoyl-CoA (C02041, C41H74N7O17P3S)

## Substrate-product pairs
NADPH / NADP+ (RC00001)
CoA / Stearoyl-CoA (RC00004)

Name of this reaction: stearoyl-CoA:malonyl-CoA C-acyltransferase (decarboxylating, oxoacyl- and enoyl-reducing)
KEGG reaction R02224

## Comment
catalysed by four enzymes (see R10825+R10826+R10827+R10828)
